MNXR207033: reaction in the MetaNetX namespace

Reaction: PMF (MNXM01) [side 1] + Tryptophanyl-Methionyl-Valine (MNXM1560786) [side 1] = PMF (MNXM01) [side 2] + Tryptophanyl-Methionyl-Valine (MNXM1560786) [side 2]
Mass and charge balanced. Transport between compartments.
Compounds:
- PMF (MNXM01; mnx:PMF), H, charge 1, SMILES [H+]
- Tryptophanyl-Methionyl-Valine (MNXM1560786; vmhM:trpmetval), C21H30N4O4S, charge 0, SMILES CSCCC(N=C(O)C(N)CC1=CNC2=CC=CC=C12)C(O)=NC(C(=O)O)C(C)C

The same reaction in each source database:
- VMH TRPMETVALt: h [extracellular] + Tryptophanyl-Methionyl-Valine [extracellular] => h [cytosol] + Tryptophanyl-Methionyl-Valine [cytosol]
